Hemagglutinin-neuraminidase (gene HN, UniProt P04853, HMDBP14329); also called HN protein

Organism: Sendai virus (Z)
EC: 3.2.1.18
Specific function: Attaches the virus to sialic acid-containing cell receptors and thereby initiating infection. Binding of HN protein to the receptor induces a conformational change that allows the F protein to trigger virion/cell membranes fusion.Neuraminidase activity ensures the efficient spread of the virus by dissociating the mature virions from the neuraminic acid containing glycoproteins.
Domains: HN (PF00423)

Gene Ontology:
Biological process: regulation of immune response; viral entry into host cell; virion attachment to host cell
Cellular component: virion membrane; host cell plasma membrane; viral envelope; integral to membrane
Molecular function: host cell surface receptor binding; exo-alpha-(2->8)-sialidase activity; exo-alpha-(2->3)-sialidase activity; exo-alpha-(2->6)-sialidase activity

References:
PMID 2991016, PMID 3005975, PMID 2161155, PMID 1651590, PMID 6255459, PMID 7941317, PMID 8709235, PMID 9811709, PMID 11040121